L-lysine degradation via saccharopine pathway in Arabidopsis thaliana (Mouse-ear cress)

Class: Amino-acid degradation

Sub-pathway: glutaryl-CoA from L-lysine
Step 1 of 6: Alpha-aminoadipic semialdehyde synthase, gene LKR/SDH (At4g33150), UniProt Q9SMZ4, EC 1.5.1.8, 1.5.1.9
  L-saccharopine + NADP(+) + H2O = L-lysine + 2-oxoglutarate + NADPH + H(+) [RHEA:19373]
  L-saccharopine + NAD(+) + H2O = (S)-2-amino-6-oxohexanoate + L-glutamate + NADH + H(+) [RHEA:24520]
  Regulation: The LKR activity is stimulated by NaCl.
  Location: Cytoplasm
Step 2 of 6: Alpha-aminoadipic semialdehyde synthase, gene LKR/SDH (At4g33150), UniProt Q9SMZ4, EC 1.5.1.8, 1.5.1.9
  L-saccharopine + NADP(+) + H2O = L-lysine + 2-oxoglutarate + NADPH + H(+) [RHEA:19373]
  L-saccharopine + NAD(+) + H2O = (S)-2-amino-6-oxohexanoate + L-glutamate + NADH + H(+) [RHEA:24520]
  Regulation: The LKR activity is stimulated by NaCl.
  Location: Cytoplasm
Step 6 of 6: Dihydrolipoyllysine-residue succinyltransferase component of 2-oxoglutarate dehydrogenase complex 2, mitochondrial, gene At4g26910, UniProt Q8H107, EC 2.3.1.61
  N(6)-[(R)-dihydrolipoyl]-L-lysyl-[protein] + succinyl-CoA = N(6)-[(R)-S(8)-succinyldihydrolipoyl]-L-lysyl-[protein] + CoA [RHEA:15213]
  Cofactors: (R)-lipoate
  Location: Mitochondrion
  Function: The 2-oxoglutarate dehydrogenase complex catalyzes the overall conversion of 2-oxoglutarate to succinyl-CoA and CO(2). It contains multiple copies of three enzymatic components: 2-oxoglutarate dehydrogenase (E1), dihydrolipoamide succinyltransferase (E2) and lipoamide dehydrogenase (E3) (By similarity).
Step 6 of 6: Dihydrolipoyllysine-residue succinyltransferase component of 2-oxoglutarate dehydrogenase complex 1, mitochondrial, gene At5g55070, UniProt Q9FLQ4, EC 2.3.1.61
  N(6)-[(R)-dihydrolipoyl]-L-lysyl-[protein] + succinyl-CoA = N(6)-[(R)-S(8)-succinyldihydrolipoyl]-L-lysyl-[protein] + CoA [RHEA:15213]
  Cofactors: (R)-lipoate
  Location: Mitochondrion
  Function: The 2-oxoglutarate dehydrogenase complex catalyzes the overall conversion of 2-oxoglutarate to succinyl-CoA and CO(2). It contains multiple copies of three enzymatic components: 2-oxoglutarate dehydrogenase (E1), dihydrolipoamide succinyltransferase (E2) and lipoamide dehydrogenase (E3) (By similarity).
